sedoheptulose 7-phosphate
Type: small molecule
Organism: Homo sapiens
Identifier: CHEBI:15721

Curated causal relations that act on it:
1. TKT (Transketolase) up-regulates the quantity of sedoheptulose 7-phosphate (small molecule) by chemical modification.
  Evidence (PMID 24929114; Homo sapiens): Transketolase (TK, EC 2.2.1.1) is the key rate-limiting enzyme of the non-oxidative branch of the pentose phosphate pathway of carbohydrate transformation. TKs (with the exception of the enzymes of mammalian origin) are characterized by broad substrate specificity. Xylulose 5-phosphate (X5P), fructose 6-phosphate (F6P), erythrulose 4-phosphate, and sedoheptulose 7-phosphate are typical donor substrates of TK; ribose 5-phosphate (R5P), glyceraldehyde 3-phosphate (G3P), and erythrose 4-phosphate are typical acceptor substrates.
2. SHPK (Sedoheptulokinase) up-regulates the quantity of sedoheptulose 7-phosphate (small molecule) by phosphorylation.
  Evidence (PMID 22682222; Homo sapiens): The sedoheptulose kinase CARKL directs macrophage polarization through control of glucose metabolism. CARKL bridges glycolysis and PPP by catalyzing the formation of S7P from sedoheptulose
3. D-ribofuranose 5-phosphate(2-) (small molecule) up-regulates the quantity of sedoheptulose 7-phosphate (small molecule) as its precursor.
  Evidence (PMID 24929114; Homo sapiens): Transketolase (TK, EC 2.2.1.1) is the key rate-limiting enzyme of the non-oxidative branch of the pentose phosphate pathway of carbohydrate transformation. TKs (with the exception of the enzymes of mammalian origin) are characterized by broad substrate specificity. Xylulose 5-phosphate (X5P), fructose 6-phosphate (F6P), erythrulose 4-phosphate, and sedoheptulose 7-phosphate are typical donor substrates of TK; ribose 5-phosphate (R5P), glyceraldehyde 3-phosphate (G3P), and erythrose 4-phosphate are typical acceptor substrates.
4. D-xylulose 5-phosphate(2-) (small molecule) up-regulates the quantity of sedoheptulose 7-phosphate (small molecule) as its precursor.
  Evidence (PMID 24929114; Homo sapiens): Transketolase (TK, EC 2.2.1.1) is the key rate-limiting enzyme of the non-oxidative branch of the pentose phosphate pathway of carbohydrate transformation. TKs (with the exception of the enzymes of mammalian origin) are characterized by broad substrate specificity. Xylulose 5-phosphate (X5P), fructose 6-phosphate (F6P), erythrulose 4-phosphate, and sedoheptulose 7-phosphate are typical donor substrates of TK; ribose 5-phosphate (R5P), glyceraldehyde 3-phosphate (G3P), and erythrose 4-phosphate are typical acceptor substrates.
5. sedoheptulose (small molecule) up-regulates the quantity of sedoheptulose 7-phosphate (small molecule) as its precursor.
  Evidence (PMID 22682222; Homo sapiens): The sedoheptulose kinase CARKL directs macrophage polarization through control of glucose metabolism. CARKL bridges glycolysis and PPP by catalyzing the formation of S7P from sedoheptulose
6. TALDO1 (Transaldolase) down-regulates the quantity of sedoheptulose 7-phosphate (small molecule) by chemical modification.
  Evidence (PMID 19401148; Homo sapiens): Transaldolase (TAL, sedoheptulose 7-phosphate: d-glyceraldehyde 3-phosphate dihydroxyacetone transferase; EC number 2.2.1.2) is a cofactor-less enzyme of the pentose phosphate pathway (PPP) (Fig. 1A and B). It catalyzes the reversible transfer of a three carbon unit ("dihydroxyacetone") between various sugar phosphates (from 3 to 8 carbon atoms in length). Physiological donor compounds are ketose sugar phosphates as fructose 6-phosphate or sedoheptulose 7-phosphate. Acceptor compounds are aldose sugar phosphates as glyceraldehyde 3-phosphate and erythrose 4-phosphate.